CRD motif and sFRPs influence on Wnt signaling
Danio rerio pathway, WikiPathways WP4231
Classified as: Wnt signaling pathway; embryonic stem cell

Wnt signaling plays a crucial role in embryogenesis as well as in adult stem cell regulation and cancer. 
The Wnt signaling cascade is initiated by binding of secreted Wnt proteins to seven-pass transmembrane Fz receptors and diverse co-receptors. 
The extracellular CRD of Fz family members thereby serves as a highly conserved binding site for Wnt ligands.

When expressed alone, Fz7 or Ror2 receptors activate distinct non-canonical Wnt pathways stimulated by Wnt5a.
When sFRP2 is present, Fz7 receptor endocytosis is prevented, and Fz7 signaling is inhibited, whereas Ror2 signaling is enhanced indicated by stabilized Wnt5a-Ror2 membrane complexes. 
When both receptors are present in the same cell, the Ror2-CRD acts in a similar way as sFRP2, leading to increased Ror2 activation at the expense of Fz7 signaling.

Study conducted on wild-type zebrafish AB2O3.

Interactions (the order is not curated; it follows the arrows of the diagram):
1. Ror2 receptor -> [distinct non-canonical Wnt pathways] (promoted by sFRP2:Ror2 receptor complex)
2. [distinct non-canonical Wnt pathways] -> JNK (jkamp)
3. JNK (jkamp) -> papc (pcdh8.2)
4. Fz7 receptor (Ror2 receptor) -> [distinct non-canonical Wnt pathways]
5. Fz7 receptor (Ror2 receptor) -> [distinct non-canonical Wnt pathways] (inhibited by Endocytosis)
6. [distinct non-canonical Wnt pathways] -| Endocytosis
7. Fz7 receptor -> [distinct non-canonical Wnt pathways] (inhibited by Endocytosis)
8. [distinct non-canonical Wnt pathways] -> Endocytosis
9. Endocytosis -> RoaA
10. RoaA -> JNK (jkamp)
11. sFRP2:Ror2 receptor complex -> papc (pcdh8.2) (dashed line)
12. Wnt5a stimulates [distinct non-canonical Wnt pathways]

Also drawn, without a connecting line: RoaA (rhoaa, rhoab, rhoac); Fz7 receptor (Fz7a (fzd7a), Fz7b (fzd7b)); Fz7 receptor (sFRP2)

Genes and proteins (10): ror2, wnt5a, rhoaa, jkamp, pcdh8.2, sfrp2, rhoab, rhoac, fzd7a, fzd7b

Linked pathways: distinct non-canonical Wnt pathways
Diagram labels: Enhanced signaling; Legend:; Activation by N-terminal CRD motif
Notes on components:
- Ror2 receptor: A single-pass transmembrane receptor tyrosine kinase and contains an N-terminal CRD that interacts with Wnt5a.
- JNK (jkamp): Choose ID here for "Jnk1/mapk8-associated membrane protein"
References:
- Brinkmann EM et al. (2016) Secreted Frizzled-related Protein 2 (sFRP2) Redirects Non-canonical Wnt Signaling from Fz7 to Ror2 during Vertebrate Gastrulation. J Biol Chem. PMID 27129770